cnnm2a (ZFIN:ZDB-GENE-050208-36)
Organism: Danio rerio
Type: Gene Ontology causal activity model

Annotated activities:
- cnnm2a acts causally upstream of or within magnesium ion homeostasis [PMID 24699222]
- cnnm2a acts causally upstream of or within brain development [PMID 24699222]